Proposed model for possible mechanism of MUC4-mediated resistance to apoptosis
Pancreatic cancer cells resistance to gemcitabine: the role of MUC4 mucin. S Bafna, et al. Br J Cancer. 2009 Oct 6;101(7):1155-1161. PMC2768097, F6

Proposed model for possible mechanism of MUC4-mediated resistance to apoptosis. In a viable cell, the pro-apoptotic Bcl-2 family members (Bax, Bak) and BH3-only proteins, such as Bad, are antagonized by anti-apoptotic members, such as Bcl-XL, Bcl-2. In response to an apoptotic stimulus, Bad are activated and prevent anti-apoptotic Bcl-2 members from inhibiting pro-apoptotic members. Pro-apoptotic members then form pores into the mitochondrial membrane and release pro-apoptotic factors, such as cytochrome c into the cytosol, which subsequently activates the caspase cascade leading to apoptosis. In response to the gemcitabine treatment in CD18/HPAF/Scr MUC4-expressing pancreatic cancer cells, MUC4 phosphorylates anti-apoptotic protein Bad through MUC4-HER2-ERK-mediated pathway. Phosphorylation of Bad facilitates its binding with scaffolding protein 14-3-3 and, thereby, inhibits translocation of Bad to the mitochondria to deactivate the anti-apoptotic protein Bcl-XL. These findings suggest that MUC4-mediated increased phosphorylation of Bad through HER2/ERK pathway might be responsible to protect pancreatic cancer cells from the gemcitabine-induced apoptosis.

Text mining of the figure suggests these Homo sapiens genes: MAPK1, YWHAQ, CASP4, CASP12, CASP14, CASP5, BAD, CASP8, CASP3, CASP10, ERBB2, MUC4, CASP7, MAPK3, CASP1, CASP6, CASP2, CASP9
